Pathway: purine nucleotide biosynthesis
Organism: Salmonella gallinarum (strain 287/91 / NCTC 13346)

Class: Purine metabolism

Regulator: HTH-type transcriptional repressor PurR, gene purR (SG1688), UniProt B5RAM9
  Function: Is the main repressor of the genes involved in the de novo synthesis of purine nucleotides, regulating purB, purC, purEK, purF, purHD, purL, purMN and guaBA expression. PurR is allosterically activated to bind its cognate DNA by binding the purine corepressors, hypoxanthine or guanine, thereby effecting transcription repression.
